Curated chemical-gene interactions, Comparative Toxicogenomics Database
Organism: Canis lupus familiaris

Interactions in context:
- the compound inhibits the reaction [Isoproterenol results in increased activity of REN protein] (PMID 6103674)

Effects on cell and tissue processes:
- [the compound binds to and results in decreased activity of ADRB1 protein] which results in decreased regulation of heart rate, in Heart (PMID 2822246)
- the compound inhibits the reaction [Isoproterenol results in increased regulation of heart rate], in Heart (PMID 6103674)
- the compound results in decreased regulation of heart rate, in Heart (PMID 2822246)
- the compound results in decreased regulation of heart rate, in Cardiovascular System (PMID 15120055, 17179940, 3594748)

Compound: Atenolol (MeSH D001262)
